PSMA7
Type: protein
Organism: Homo sapiens
Identifier: O14818
Protein name: Proteasome subunit alpha type-7

Targets:
PSMA7 destabilizes XBP1 by binding. PMID 19941857
PSMA7 is a component of 26S Proteasome (complex). PMID 29636472